Ethylmalonic encephalopathy
Organism: Homo sapiens. WikiPathways WP5030.
Classified as: ethylmalonic encephalopathy; ethylmalonic encephalopathy pathway

Cysteine is converted into pyruvate and hydrogen sulfide (H2S) through desulphuration and deamination. Then, H2S is oxidised by SQR, after which ETHE1 takes care of converting into sulfite (SO3 2-). One disorder named Ethylmalonic encephalopathy (EE) is linked to this pathway, a rare mitochondrial disease caused by variants within the ETHE1 gene.


This pathway was inspired by Chapter 9 (edition 4) of the book of Blau (ISBN 3642403360 (978-3642403361)).

How the pathway is wired:
- Cysteine is converted to Pyruvate [mitochondria] + H₂S [mitochondria] + SO3 2- (sulfite) [mitochondria]
- H₂S [mitochondria] + R, example: glutathione [mitochondria] is converted to R-SSH, example: S-sulfanylglutathione [mitochondria] + Electron [mitochondria] (catalysed by SQR [inner mitochondrial membrane])
- R-SSH, example: S-sulfanylglutathione [mitochondria] is converted to SO3 2- (sulfite) [mitochondria] + R, example: glutathione [mitochondria] (catalysed by ETHE1 [mitochondria]; linked disease: Ethylmalonic encephalopathy; Rhea 12982)
- SO3 2- (sulfite) [mitochondria] is converted to SO4 2- (sulfate) [mitochondria] (catalysed by SOX (SUOX) [mitochondria]; Rhea 24601)
- SO3 2- (sulfite) [mitochondria] + R-SSH, example: S-sulfanylglutathione [mitochondria] is converted to S2O3 2- (thiosulfate) [mitochondria] (catalysed by Rhodanese (TST) [mitochondria])
- Electron [mitochondria] -- [OXPHOS pathway] [inner mitochondrial membrane] (catalysed by CoEnzyme Q [inner mitochondrial membrane])
- O₂ [mitochondria] is converted to 2 H₂O [mitochondria] (catalysed by [OXPHOS pathway] [inner mitochondrial membrane])

Members (3): TST, ETHE1, SUOX

Compounds: Cysteine (CHEBI:15356), Electron (CHEBI:10545), H₂S (CHEBI:16136), CoEnzyme Q (CHEBI:46245), SO3 2- (sulfite) (CHEBI:17359), R-SSH, example: S-sulfanylglutathione (CHEBI:58905), Pyruvate (CHEBI:32816), O₂ (CHEBI:15379), R, example: glutathione (CHEBI:57925), SO4 2- (sulfate) (CHEBI:16189), S2O3 2- (thiosulfate) (CHEBI:16094), 2 H₂O (CHEBI:15377)

Linked pathways: OXPHOS pathway
Diagram labels: Mitochondria; Inner mitochondrial membrane
Notes on components:
- SOX (SUOX): aka Sulfite Oxidase
Literature for components:
- CoEnzyme Q: PMID 27856618
References:
- Barth M et al. (2010) Multiple sources of metabolic disturbance in ETHE1-related ethylmalonic encephalopathy. J Inherit Metab Dis. PMID 20978941
- Ziosi M et al. (2017) Coenzyme Q deficiency causes impairment of the sulfide oxidation pathway. EMBO Mol Med. PMID 27856618
- Nenad Blau et al. (2014) Physician's Guide to the Diagnosis, Treatment, and Follow-Up of Inherited Metabolic Diseases Springer. ISBN 9783642403361